MNXR141624: sucrose synthase

Reaction: UDP + 1'-Deoxy-1'-fluoro-beta-D-fructofuranosyl-alpha-D-glucopyranoside = UDP-alpha-D-glucose + 1-Deoxy-1-fluoro-beta-D-fructose
Not balanced or not checked.
Compounds:
- UDP (MNXM1102128; chebi:58223), C9H11N2O12P2, charge -3, SMILES O=C1C=CN([C@@H]2O[C@H](COP(=O)([O-])OP(=O)([O-])[O-])[C@@H](O)[C@H]2O)C(=O)N1
- 1'-Deoxy-1'-fluoro-beta-D-fructofuranosyl-alpha-D-glucopyranoside (MNXM165400; sabiorkM:29338)
- UDP-alpha-D-glucose (MNXM1364019; chebi:58885), C15H22N2O17P2, charge -2, SMILES O=C1C=CN([C@@H]2O[C@H](COP(=O)([O-])OP(=O)([O-])O[C@H]3O[C@H](CO)[C@@H](O)[C@H](O)[C@H]3O)[C@@H](O)[C@H]2O)C(=O)N1
- 1-Deoxy-1-fluoro-beta-D-fructose (MNXM165481; sabiorkM:29339)
EC numbers: 2.4.1.13 (sucrose synthase)

The same reaction in each source database:
- SABIO-RK 13763: UDP-D-glucose + 1-Deoxy-1-fluoro-beta-D-fructose = UDP + 1'-Deoxy-1'-fluoro-beta-D-fructofuranosyl-alpha-D-glucopyranoside
